Reaction: NADH + H+ + 2-Oxoglutarate <-> NAD+ + (R)-2-Hydroxyglutarate (SABIO-RK)
KEGG Reaction: R11337
MetaNetX Reaction: MNXR114634
Rhea Reaction: 49615
MetaCyc Reaction: KETOGLUTREDUCT-RXN

Escherichia coli: 2-oxoglutarate reductase (EC 1.1.1.399), serA (P0A9T0). Source: A novel alpha-ketoglutarate reductase activity of the serA-encoded 3-phosphoglycerate dehydrogenase of Escherichia coli K-12 and its possible implications for human 2-hydroxyglutaric aciduria (PMID 8550422).
  (R)-2-Hydroxyglutarate + NAD+ => H+ + 2-Oxoglutarate + NADH; recombinant; 37 °C; Km((R)-2-Hydroxyglutarate) 0.00037 M, concentration(unknown compound) 0.04 mg/ml, Vmax 3.95e-06 mol s^-1 g^-1, kcat 0.71 s^-1, concentration(NAD+) 0.001 M, kcat/Km((R)-2-Hydroxyglutarate) 1900 M^-1 s^-1
  (R)-2-Hydroxyglutarate + NAD+ => NADH + H+ + 2-Oxoglutarate; inhibited by Serine
  NAD+ + (R)-2-Hydroxyglutarate => NADH + H+ + 2-Oxoglutarate; rate law Competitive product inhibition; recombinant; 37 °C; concentration(NAD+) 0.001 M, Ki(2-Oxoglutarate) 3e-05 M, concentration(unknown compound) 0.04 mg/ml, concentration((R)-2-Hydroxyglutarate) 0.005 M
  NAD+ + (R)-2-Hydroxyglutarate => 2-Oxoglutarate + H+ + NADH; inhibited by 3-Phosphohydroxypyruvate; rate law Competitive inhibition; recombinant; 37 °C; concentration(unknown compound) 0.04 mg/ml, Ki(3-Phosphohydroxypyruvate) 2.9e-05 M, concentration(NAD+) 0.001 M, concentration((R)-2-Hydroxyglutarate) 0.005 M
Homo sapiens: 2-oxoglutarate reductase (EC 1.1.1.399).
  NADH + H+ + 2-Oxoglutarate => (R)-2-Hydroxyglutarate + NAD+; rate law Michaelis-Menten; recombinant; pH 7.6, 37 °C; concentration(2-Oxoglutarate) 0 to 0.05 M, Km(2-Oxoglutarate) 0.0101 ± 0.0018 M, kcat 0.07833 ± 0.015 s^-1
  2-Oxoglutarate + NADH + H+ => NAD+ + (R)-2-Hydroxyglutarate; rate law Michaelis-Menten; recombinant; pH 7.6, 37 °C; concentration(NADH) 0 to 0.0001 M, kcat 0.07833 ± 0.015 s^-1, Km(NADH) 4e-06 ± 1e-06 M